uncharacterized protein
KEGG ortholog K07019

## Functional classification
  KEGG Orthology (KO) > Not Included in Pathway or Brite > Poorly characterized > Function unknown

## Genes in model organisms
  Saccharomyces cerevisiae (budding yeast): EHT1, MGL2, EEB1
  Escherichia coli K-12 MG1655: yheT
  Oryza sativa japonica (Japanese rice): 4324939
  Pseudomonas aeruginosa PAO1: PA0368
  Synechocystis sp. PCC 6803: slr0264

## Cross-references
  COG: COG0429
